# 3-Acylpyruvate
KEGG compound C02119

[Properties]
Formula: C4H3O4R

[Reactions]
3-Acylpyruvate + H2O <=> Carboxylate + Pyruvate (R00543, EC 3.7.1.5)

[Comment]
Generic compound in reaction hierarchy

[Cross-references]
PubChem: 5199
ChEBI: 57278
